# Glutathione-regulated potassium-efflux system KefC-KefF complex
Organism: Escherichia coli K-12
Complex Portal accession: CPX-2543
Also called: KefC-KefF potassium:proton antiporter complex; KefC-KefF complex
Assembly: Heterotetramer

Potassium efflux pore which protects the bacteria from the toxic effects of electrophilic compounds which react with nucleophiles found in the bases of DNA and the side chains of proteins, especially cysteine. Potassium efflux via KefC is accompanied by H+ and Na+ influx and hence causes acidification of the cytoplasm. KefC is activated by glutathione adducts and inactivated by glutathione which bind to the cytosolic regulatory K+ transport and nucleotide binding domain of KefC.

Properties: Binding of soluble KefF to the KefC pore is required for full activation of the potassium efflux systems. Binding of the KefF dimer to KefC holds the cytosolic regulatory K+ transport and nucleotide binding domains at a specific angle that is believed to be favorable for KefC activity.

Gene Ontology: potassium:proton antiporter activity (GO:0015386); glutathione-regulated potassium exporter activity (GO:0015503); regulation of intracellular pH (GO:0051453); intracellular pH elevation (GO:0051454); intracellular pH elevation (GO:0051454); potassium:proton antiporter complex (GO:1903103)

Components:
- kefC (Glutathione-regulated potassium-efflux system protein KefC, UniProt P03819), 2 copies
- kefF (Glutathione-regulated potassium-efflux system ancillary protein KefF, UniProt P0A754), 2 copies

PDB structures: 3l9x, 3eyw, 3l9w
Evidence: physical interaction evidence used in manual assertion (ECO:0000353); intact:EBI-22228219
References: PMID 19523906